WNT signaling in adult ovarian folliculogenesis
The role of WNT signaling in adult ovarian folliculogenesis. J. A. Hernandez Gifford. Reproduction. ;150(4):R137-R148. PMC4560668, F1

This overview provides comparisons and contrasts between the current model and the emerging model. A) The prevailing dogma for canonical WNT signaling denotes that in absence of a WNT signal, β-catenin is phosphorylated at N-terminal sites by the multi-protein degradation complex. Phosphorylated β-catenin is targeted for ubiquitination and subsequent degradation by the proteasome. WNT binding to the frizzled/LRP co-receptor complex promotes association of AXIN1 to the phosphorylated tail of LRP resulting in disassociation of the degradation complex and stabilization of β-catenin. Unphosphorylated β-catenin accumulates in the cytoplasm and translocates to the nucleus where it can restore transcriptional activity of TCF/LEF genes normally bound by repressor complexes containing Groucho-related proteins. B) An emerging view of canonical WNT signaling relies on an intact degradation complex to regulate β-catenin. In the absence of a WNT signal, the degradation complex binds β-catenin and subsequent phosphorylation, ubiquitination, and proteosomal degradation occur within the AXIN1/GSK3β/APC complex. In the presence of a WNT signal, activation of the frizzled /LRP co-receptors promotes association of the intact AXIN1 degradation complex with the phosphorylated tail of LRP and the disassociation of β-TrCP. The degradation complex still binds and phosphorylates β-catenin, but ubiquitination by β-TrCP fails to occur. Phosphorylated β-catenin saturates the complex, effectively inactivating the complex and allowing newly synthesized β-catenin to initiate gene transcription. Figure modified from Clevers and Nusse (2012), for details see .

Automatic matches of the figure's words to Homo sapiens gene names (unchecked): APC, CTNNB1, CTCF
